Reactions and enzymes of one metabolic pathway
- UDP-N-acetylglucosamine-undecaprenyl-phosphate N-acetylglucosaminephosphotransferase (EC 2.7.8.33) [Escherichia coli K-12 wecA; Bacillus subtilis subsp. subtilis str. 168 tagO]: UDP-N-acetyl-alpha-D-glucosamine + ditrans,octacis-undecaprenyl phosphate = UMP + N-acetyl-alpha-D-glucosaminyl-diphospho-ditrans,octacis-undecaprenol
   note: natural substrates
   ids: KEGG R08856; MetaCyc GLCNACPTRANS-RXN; BRENDA BR49478
-  (EC 2.4.1.M15): UDP-alpha-D-galactose + alpha-D-GalNAc-PP-Und = beta-D-Gal-(1rarr3)-alpha-D-GalNAc-PP-Und + UDP + H+
   note: natural substrates
   ids: MetaCyc RXN-15659
-  (EC 2.4.1): dTDP-beta-L-rhamnose + beta-D-Gal-(1rarr3)-alpha-D-GalNAc-PP-Und = dTDP + alpha-L-Rha-(1rarr4)-beta-D-Gal-(1rarr3)-alpha-D-GalNAc-PP-Und + H+
   note: natural substrates
   ids: MetaCyc RXN-21944
-  (EC 2.4.1): dTDP-3-acetamido-3,6-dideoxy-alpha-D-glucopyranose + alpha-L-Rha-(1rarr4)-beta-D-Gal-(1rarr3)-alpha-D-GalNAc-PP-Und = dTDP + alpha-D-Qui3NAc-(1rarr3)-alpha-L-Rha-(1rarr4)-beta-D-Gal-(1rarr3)-alpha-D-GalNAc-PP-Und + H+
   note: natural substrates
   ids: MetaCyc RXN-21945
- N-acetyl-alpha-D-glucosaminyl-diphospho-ditrans,octacis-undecaprenol 4-epimerase (EC 5.1.3.26): N-acetyl-alpha-D-glucosaminyl-diphospho-ditrans,octacis-undecaprenol = N-acetyl-alpha-D-galactosaminyl-diphospho-ditrans,octacis-undecaprenol
   note: natural substrates
   ids: MetaCyc RXN-14572; BRENDA BR50723
- no enzyme assigned: alpha-D-Qui3NAc-(1rarr3)-alpha-L-Rha-(1rarr4)-beta-D-Gal-(1rarr3)-alpha-D-GalNAc-PP-Und + H+ = alpha-D-Qui3NAc-(1rarr3)-alpha-L-Rha-(1rarr4)-beta-D-Gal-(1rarr3)-alpha-D-GalNAc-PP-Und + H+
   note: natural substrates
   ids: MetaCyc RXN-22208
-  (EC 2.4.99): alpha-D-Qui3NAc-(1rarr3)-alpha-L-Rha-(1rarr4)-beta-D-Gal-(1rarr3)-alpha-D-GalNAc-PP-Und = Escherichia coli serotype O:71/Salmonella enterica serotype O:28ac pre-O antigen + di-trans,octa-cis-undecaprenyl diphosphate + H+
   note: natural substrates, protein
   ids: MetaCyc RXN-22209
Gene names in square brackets are Swiss-Prot proteins with that EC number.

Pathway: Escherichia coli serotype O:71/Salmonella enterica serotype O:28ac O antigen biosynthesis (MetaCyc pathway; reactions matched in BKMS-react)